Transcription factor: MT-CO2 (mitochondrially encoded cytochrome c oxidase II)
Species: Homo sapiens
Database: OmniPath curated transcription factor targets

Targets, with the resources that list them (6):
- EPHB2 (EPH receptor B2): KEGG
- MAPK1 (mitogen-activated protein kinase 1): KEGG
- MAPK4 (mitogen-activated protein kinase 4): KEGG
- MAPK7 (mitogen-activated protein kinase 7): KEGG
- NFATC2 (nuclear factor of activated T cells 2): KEGG
- NFKB1 (nuclear factor kappa B subunit 1): KEGG
